Type: synthetic organic

Targets:
- Plasmodium falciparum purine nucleoside phosphorylase (inhibitor; pKi 9.2; plasmodium falciparum; PMID 11707439)
- Plasmodium falciparum purine nucleoside phosphorylase (pIC50 7.5; plasmodium falciparum; Tran35S incorporation; PMID 11706018)
- purine nucleoside phosphorylase [PNP] (inhibitor, inhibition; pKi 10.1; human; PMID 9628722)

Ligand: forodesine